MTOR signaling pathway
mTOR signaling-related MicroRNAs and Cancer involvement. Ping WANG, et al. J Cancer. 2018;9(4):667-673. PMC5858488, F1

The mTOR signaling pathway. The signaling pathways contain mTORC1 and mTORC2, which are activated by stress, energy, amino acids, DNA damage, and growth factors, to further influence cell growth, autophagy and proliferation.

Possible Homo sapiens genes, matched automatically to the figure's text: EGFR, PTEN, TSC2, TSC1, RICTOR, MTOR, MLST8
